An enzyme

## Reaction
  L-glutamate 5-semialdehyde + phosphate + NADP+ = L-glutamyl 5-phosphate + NADPH + H+

## Reactions in KEGG
  L-Glutamate 5-semialdehyde + Orthophosphate + NADP+ <=> L-Glutamyl 5-phosphate + NADPH + H+ (R03313)

## Substrates
  L-glutamate 5-semialdehyde; phosphate; NADP+

## Products
  L-glutamyl 5-phosphate; NADPH; H+

## Pathways
  Arginine and proline metabolism (map00330)
  Carbapenem biosynthesis (map00332)
  Metabolic pathways (map01100)
  Biosynthesis of secondary metabolites (map01110)

The enzyme described above: glutamate-5-semialdehyde dehydrogenase
EC 1.2.1.41
Class: Oxidoreductases > Acting on the aldehyde or oxo group of donors > With NAD+ or NADP+ as acceptor
Systematic name: L-glutamate-5-semialdehyde:NADP+ 5-oxidoreductase (phosphorylating)
Also called: beta-glutamylphosphate reductase; gamma-glutamyl phosphate reductase; beta-glutamylphosphate reductase; glutamate semialdehyde dehydrogenase; glutamate-gamma-semialdehyde dehydrogenase

## Orthologs
  glutamate-5-semialdehyde dehydrogenase (proA, K00147): budding yeast PRO2; E. coli proA
  delta-1-pyrroline-5-carboxylate synthetase (ALDH18A1, P5CS, K12657): human ALDH18A1; Arabidopsis P5CS1, P5CS2

## History
  EC 1.2.1.41 created 1976
